Organism: Escherichia coli K-12 MG1655
EC: 2.1.3.2
General function: Involved in carboxyl- or carbamoyltransferase activity
Specific function: Carbamoyl phosphate + L-aspartate = phosphate + N-carbamoyl-L-aspartate

Metabolites:
Carbamoylphosphate; Hydrogen ion; Inorganic phosphate; L-Aspartic acid; N-carbamoyl-L-aspartate; Phosphate; Ureidosuccinic acid

Gene Ontology:
Function: amino acid binding; aspartate carbamoyltransferase activity; binding; carboxyl- or carbamoyltransferase activity; carboxylic acid binding; catalytic activity; transferase activity; transferase activity, transferring one-carbon groups
Process: 'de novo' pyrimidine base biosynthetic process; cellular amino acid and derivative metabolic process; cellular amino acid metabolic process; cellular aromatic compound metabolic process; cellular metabolic process; metabolic process; nucleobase metabolic process; pyrimidine base biosynthetic process; pyrimidine base metabolic process

References:
PMID 10318893, PMID 9278503, PMID 7610040, PMID 1699940, PMID 2271529, PMID 16738553, PMID 6302686, PMID 6377306, PMID 6341995, PMID 9298646, PMID 9629924, PMID 2459698, PMID 3928602, PMID 6364131, PMID 2271528, PMID 6300835

Protein: Aspartate carbamoyltransferase catalytic chain (pyrB, b4245, UniProt P0A786); also called Aspartate transcarbamylase, ATCase